Reactions and enzymes of one metabolic pathway
- alanine-oxo-acid transaminase (EC 2.6.1.12); glutamine-pyruvate transaminase (EC 2.6.1.15); alanine-glyoxylate transaminase (EC 2.6.1.44) [Homo sapiens AGXT, AGXT2; Mus musculus Agxt, Agxt2; Saccharomyces cerevisiae S288C AGX1; Arabidopsis thaliana AGT2, AGT3, At3g08860, GGAT1, GGAT2, AGT1]; serine-pyruvate transaminase (EC 2.6.1.51) [Homo sapiens AGXT; Mus musculus Agxt; Arabidopsis thaliana AGT1]; aromatic-amino-acid transaminase (EC 2.6.1.57) [Saccharomyces cerevisiae S288C ARO8, ARO9; Escherichia coli K-12 tyrB]; phenylalanine(histidine) transaminase (EC 2.6.1.58); glutamine-phenylpyruvate transaminase (EC 2.6.1.64) [Homo sapiens KYAT1; Mus musculus Kyat1]: L-phenylalanine + pyruvate = phenylpyruvate + L-alanine
   note: natural substrates
   ids: KEGG R00692; MetaCyc 2.6.1.58-RXN; SABIO-RK 1072; BRENDA BR47420
- phenylalanine(histidine) transaminase (EC 2.6.1.58): L-homophenylalanine + pyruvate = 2-oxo-4-phenylbutanoate + L-alanine
   note: natural substrates
   ids: MetaCyc RXN-14467
-  (EC 2.3.3): Phenylpyruvate + Acetyl-CoA + H2O <=> 2-Benzylmalic acid + CoA
   note: natural substrates
   ids: MetaCyc RXN-14462
- no enzyme assigned: 2-benzyl-3-hydroxybutanedioate + NAD+ = 2-benzyl-3-oxobutanedioate + NADH + H+
   note: natural substrates
   ids: MetaCyc RXN-14464
-  (EC 4.2.1): 2-Benzylmalic acid <=> 3-Benzylmalic acid
   note: natural substrates
   ids: MetaCyc RXN-14463
- no enzyme assigned: 2-benzyl-3-oxobutanedioate + H+ = 2-oxo-4-phenylbutanoate + CO2
   note: natural substrates
   ids: MetaCyc RXN-14465
Gene names in square brackets are Swiss-Prot proteins with that EC number.

Pathway: L-homophenylalanine biosynthesis (MetaCyc pathway; reactions matched in BKMS-react)